Organism: Homo sapiens
Source: miRTarBase
Content: experimentally tested microRNA to target interactions; genes are those of the organism named

Weak evidence from HITS-CLIP, PMID 19536157 (4):
SH3PXD2A, SLFN12, HACD4, HSD11B1L

Weak evidence from HITS-CLIP, PMID 21572407 (1):
DBT

Weak evidence from HITS-CLIP, PMID 23313552 (2):
MEAF6, MINK1

Weak evidence from HITS-CLIP, PMID 23824327 (9):
- ARPC1B (actin related protein 2/3 complex subunit 1B)
- CLPB (ClpB family mitochondrial disaggregase)
- CNBP (CCHC-type zinc finger nucleic acid binding protein)
- FAM151B (family with sequence similarity 151 member B)
- NMNAT2 (nicotinamide nucleotide adenylyltransferase 2)
- P3H2 (prolyl 3-hydroxylase 2)
- PHF7 (PHD finger protein 7)
- POMGNT1 (protein O-linked mannose N-acetylglucosaminyltransferase 1 (beta 1,2-))
- TXNL4B (thioredoxin like 4B)

Weak evidence from HITS-CLIP, PMID 27418678 (3):
ZC3H12D, GRIK2, ERBB3

Weak evidence from HITS-CLIP, PMID 28735896 (1):
ITPA

Weak evidence from PAR-CLIP, PMID 20371350 (4):
- COL1A2 (collagen type I alpha 2 chain)
- CCDC71L (coiled-coil domain containing 71 like)
- TGOLN2 (trans-golgi network protein 2)
- RUNX3 (RUNX family transcription factor 3)

Weak evidence from PAR-CLIP, PMID 21572407 (1):
GIGYF1

Weak evidence from PAR-CLIP, PMID 22012620 (1):
CLASP1

Weak evidence from PAR-CLIP, PMID 22100165 (3):
HOXD9, ACP3, WNT9B

Weak evidence from PAR-CLIP, PMID 23446348 (9):
BAG5 DFFA RAB3B ZFP30 ZBTB47 KCNE3 QSOX1 DIRAS2 ZNF799

Weak evidence from PAR-CLIP, PMID 23592263 (45):
- ACTB (actin beta)
- AGO2 (argonaute RISC catalytic component 2)
- ARL8A (ARF like GTPase 8A)
- BCL7A (BAF chromatin remodeling complex subunit BCL7A)
- CAPN15 (calpain 15)
- CCDC6 (coiled-coil domain containing 6)
- CCNY (cyclin Y)
- CITED4 (Cbp/p300 interacting transactivator with ED-rich tail 4)
- CSTF2 (cleavage stimulation factor subunit 2)
- CXCL16 (C-X-C motif chemokine ligand 16)
- DDA1 (DET1 and DDB1 associated 1)
- DDX39B (DExD-box helicase 39B)
- FTSJ3 (FtsJ RNA 2'-O-methyltransferase 3)
- FXR2 (FMR1 autosomal homolog 2)
- GXYLT2 (glucoside xylosyltransferase 2)
- HEMK1 (HemK methyltransferase 1, mitochondrial release factors N(5)-glutamine)
- IGF1R (insulin like growth factor 1 receptor)
- KLHL28 (kelch like family member 28)
- LAMC1 (laminin subunit gamma 1)
- MEN1 (menin 1)
- MID1IP1 (MID1 interacting protein 1)
- MYL12A (myosin light chain 12A)
- NACC1 (nucleus accumbens associated 1)
- NEDD9 (neural precursor cell expressed, developmentally down-regulated 9)
- PGPEP1 (pyroglutamyl-peptidase I)
- PLA2G2C (phospholipase A2 group IIC)
- PPP6R1 (protein phosphatase 6 regulatory subunit 1)
- RAB15 (RAB15, member RAS oncogene family)
- RCE1 (Ras converting CAAX endopeptidase 1)
- RHOXF2B (Rhox homeobox family member 2B)
- RREB1 (ras responsive element binding protein 1)
- RTN4R (reticulon 4 receptor)
- RUSF1 (RUS family member 1)
- SERBP1 (SERPINE1 mRNA binding protein 1)
- SETD1B (SET domain containing 1B, histone lysine methyltransferase)
- STEAP3 (STEAP3 metalloreductase)
- TEX261 (testis expressed 261)
- TM9SF3 (transmembrane 9 superfamily member 3)
- TP53 (tumor protein p53)
- TRIM44 (TRIM family member 44)
- TXLNA (taxilin alpha)
- UBALD1 (UBA like domain containing 1)
- UNC5B (unc-5 netrin receptor B)
- VSIR (V-set immunoregulatory receptor)
- ZNF385A (zinc finger protein 385A)

Weak evidence from PAR-CLIP, PMID 24398324 (1):
SLC10A7

Weak evidence from PAR-CLIP, PMID 26701625 (23):
ARHGDIA, ARL4C, ASB16, CD276, CLU, CPSF7, DCXR, DOT1L, FBRS, GALNT10, GDI1, HOXA7, NAB2, NLE1, PLD3, POLR2E, RAB1B, SCAMP4, SECISBP2L, TCF3, TMEM51, ZC3H7B, ZNF251

Weak evidence from PAR-CLIP, PMID 27292025 (4):
ERCC1, TLN1, RNF40, GSTO1

microRNA: hsa-miR-6803-5p
